Pathway figure: Skin microbiome and mast cells
Paper: Skin microbiome and mast cells. Satomi Igawa, et al. Transl Res. ;184:68-76. PMC5538027, Figure 2

Caption: LTA derived from the commensal microbiome on the skin surface increases the expression of cathelicidins in MC granules via induction of Cnlp. TLR2 mediates this LTA-Cnlp response. VV challenge to MCs can also induce weak Cnlp expression in MCs, but this pathway is not mediated by TLR2. When VV enter MCs by membrane fusion, this event induces S1P formation and S1PR2 activation, leading to MC degranulation. Cnlp: cathelicidin-like protein, LTA: lipoteichoic acid, S1P: sphingosine-1-phosphate, S1PR2: S1P receptor 2, TLR: Tolllike receptor
